An enzyme class
Reactions measured:
- Holo-[acyl-carrier protein] + UDP-2,3-bis(3-hydroxytetradecanoyl)glucosamine <-> (3R)-3-Hydroxytetradecanoyl-[acyl-carrier protein] + UDP-3-O-(3-hydroxytetradecanoyl)-D-glucosamine
- (3R)-3-Hydroxytetradecanoyl-[acyl-carrier protein] + LpxD <-> Enzyme-ligand complex

EC 2.3.1.191, UDP-3-O-(3-hydroxymyristoyl)glucosamine N-acyltransferase (SABIO-RK enzyme)
Other names: firA (gene name); lpxD (gene name); (3R)-3-hydroxymyristoyl-[acyl-carrier protein]:UDP-3-O-[(3R)-3-hydroxymyristoyl]-alpha-D-glucosamine N-acetyltransferase; UDP-3-O-acyl-glucosamine N-acyltransferase; UDP-3-O-(R-3-hydroxymyristoyl)-glucosamine N-acyltransferase; acyltransferase LpxD; acyl-ACP:UDP-3-O-(3-hydroxyacyl)-GlcN N-acyltransferase
Class: Transferases > Acyltransferases > Acyltransferases